phospholipids degradation

Organism: Saccharomyces cerevisiae S288C
Source: YeastPathways SGD 22.5

Steps:
1. a 1-phosphatidyl-1D-myo-inositol 4,5-bisphosphate + H2O => a 1,2-diacyl-sn-glycerol + D-myo-inositol (1,4,5)-trisphosphate + H+ (EC 3.1.4.11; 3.1.4.11-RXN)
   enzyme: phosphoinositide-specific phospholipase C, encoded by PLC1 (YPL268W); evidence: PMID 8395015
2. a phosphatidylcholine + H2O => phosphocholine + a 1,2-diacyl-sn-glycerol + H+ (EC 3.1.4.3; PHOSPHOLIPASE-C-RXN)
   no enzyme is linked to this step in the database
3. a phosphatidylcholine + H2O => a phosphatidate + choline + H+ (EC 3.1.4.4; PHOSCHOL-RXN)
   enzyme: phospholipase D, encoded by SPO14 (YKR031C)

Genes (3): PLC1, SPO14, ISC1

Identifier: LIPASYN-PWY-1
Synonyms: phospholipases
Pathway class: Fatty Acid and Lipid Degradation

Summary:
In addition to being a primary structural components of cell membranes, phospholipids may also be thought of as a reservoir of signaling molecules. Hydrolysis of phosphatidylinositol 4,5-biphosphate (PIP2) by phospholipase C, for instance, generates the signaling molecules inositol triphosphate (IP3) and diacylglycerol (DAG). S. cerevisiae catalyzes this reaction via Plc1p, a phosphatidylinositol-specific phospholipase C involved in a variety of biological processes including nutrient sensing and filamentous growth. On the other hand, degradation of phosphatidylcholine (PC) by phospholipase D (Spo14p) yields phosphatidic acid and choline; this activity generates PA required for sporulation in S. cerevisiae. A phospholipase C specific for PC has yet to be identified in S. cerevisiae, however PC may also serve as substrate for phospholipases B (Plb1-3p and Nte1p), which hydrolyze PC to yield glycerophosphocholine (GPC) and two fatty acids. Both phospholipases B and D are thought to mediate PC turnover in yeast, and phospholipase B (as Plb1p) has also been implicated in acyl chain remodeling.

References: [PMID 11015615][PMID 23631861][PMID 22345606][PMID 14528019][PMID 11006294]
